# Trichlormethiazide
KEGG compound C07767

[Properties]
Formula: C8H8Cl3N3O4S2
Exact mass: 378.9022
Mol weight: 380.66

[Comment]
Same as: D00658

[Cross-references]
CAS: 133-67-5
PubChem: 9969
NIKKAJI: J2.527E
